SynGO synapse annotation of Stx6
Organism: Rattus norvegicus
Type: Gene Ontology causal activity model
Rationale: Table I: The transmembrane protein Syntaxin 6 was identified by mass spec in purified SV fraction 24/10/2017 Pim - Based on the known transmembrane topology of the protein, the "integral component of ... membrane" term was chosen.. Experimental description: Materials and Methods: SVs were purified from rat brain
Gene products: Stx6

Annotated activities:
1. activity of Stx6 [PMID 17110340]
   occurs in: synaptic vesicle membrane (part of brain) [PMID 17110340]